Organism: Homo sapiens

Regulation collected from pathway and interaction resources:
[this gene product] ([this gene product]) acts on [this gene product] [HINT, InnateDB, iPTMnet; PMID 21131967, 21515635]
Binding partners, no direction known: RELA [HINT, InnateDB, Lit-BM-17; PMID 21131967, 21515635]

Intercellular roles and location: intracellular

Target: SETD6
Identifier: Q8TBK2
Protein name: N-lysine methyltransferase SETD6